Distinct functions for TPPII in the nucleus and cytosol
The Enigma of Tripeptidyl-Peptidase II: Dual Roles in Housekeeping and Stress. Giulio Preta, et al. J Oncol. 2010;2010:128478. PMC2933905, Figure 2

Distinct functions for TPPII in the nucleus and cytosol. (a) TPPII contributes to protein turnover in concert with components of the ubiquitin-proteasome pathway and other cytosolic peptidases. The expression and activity of TPPII is influenced by the following. (1) The cellular recycling of amino acids from protein building blocks, that is, through degradation of proteins by the ubiquitin-proteasome pathway, inhibited recycling leads to increased activity of TPPII [, , ]. (2) The external supply of amino acids. Dilution of cell culture medium in PBS increases TPPII levels []. (3) The organismal demand for amino acids. An increased demand, as observed in cachexia also increases TPPII activity [, ]. (4) Endogenous demand for amino acids; a factor that potentially increases TPPII; remains to be tested. (b) In response to ROS production and DNA damage, TPPII shifts its localization from cytosolic to nuclear. This may contribute to the DNA damage response and apoptosis triggering, a model that is under debate. The cytosolic-nuclear shift of TPPII may create a link between mitochondrial respiration and DNA damage signaling in the nucleus.

Text mining of the figure suggests these Homo sapiens genes: LAP, BAX, SSB, ATM
